Curated chemical-gene interactions, Comparative Toxicogenomics Database (part 5 of 7)
Organism: Mus musculus

- the compound results in increased expression of and affects the localization of HSP90AA1 protein (PMID 11568360)
- Fulvestrant inhibits the reaction [the compound results in increased expression of HSP90AA1 protein] (PMID 11568360)
- Fulvestrant inhibits the reaction [the compound results in increased expression of HSP90B1 protein] (PMID 11568360)
- bisindolylmaleimide I inhibits the reaction [the compound results in increased expression of HSPA1B mRNA] (PMID 12927369)
- Fulvestrant inhibits the reaction [the compound results in increased expression of HSPA1B mRNA] (PMID 12927369)
- the compound inhibits the reaction [Halothane results in increased expression of ICAM1 mRNA] (PMID 21501669)
- Fulvestrant inhibits the reaction [the compound inhibits the reaction [Halothane results in increased expression of ICAM1 mRNA]] (PMID 21501669)
- bisphenol A inhibits the reaction [the compound results in decreased expression of ICAM5 mRNA] (PMID 26789235)
- Fulvestrant inhibits the reaction [the compound results in decreased expression of ICAM5 mRNA] (PMID 26789235)
- Fulvestrant inhibits the reaction [the compound results in increased expression of ID1 mRNA] (PMID 20031206)
- bazedoxifene inhibits the reaction [the compound results in increased expression of IDO1 mRNA] (PMID 18367319)
- Lasofoxifene inhibits the reaction [the compound results in increased expression of IDO1 mRNA] (PMID 18367319)
- Raloxifene Hydrochloride inhibits the reaction [the compound results in increased expression of IDO1 mRNA] (PMID 18367319)
- [Polyphenols co-treated with the compound] results in increased expression of IFIT1BL1 mRNA (PMID 30077407)
- the compound affects the reaction [[Tetradecanoylphorbol Acetate co-treated with Ionomycin] results in increased expression of and results in increased secretion of IFNG protein] (PMID 16716911)
- the compound inhibits the reaction [[Lipopolysaccharides co-treated with IFNG protein] results in increased expression of and results in increased secretion of TNF protein] (PMID 29718165)
- the compound inhibits the reaction [[Lipopolysaccharides co-treated with IFNG protein] results in increased expression of IL1B mRNA] (PMID 29718165)
- the compound inhibits the reaction [[Lipopolysaccharides co-treated with IFNG protein] results in increased expression of NOS2 mRNA] (PMID 29718165)
- the compound inhibits the reaction [[Lipopolysaccharides co-treated with IFNG protein] results in increased expression of TNF mRNA] (PMID 29718165)
- Dronabinol affects the reaction [the compound results in increased expression of IGF1 mRNA] (PMID 8390853)
- [the compound co-treated with 2,2-bis(4-hydroxyphenyl)-1,1,1-trichloroethane] results in decreased expression of IGF1 mRNA (PMID 11509743)
- [the compound co-treated with Methoxychlor metabolite] results in decreased expression of IGF1 mRNA (PMID 11509743)
- [the compound co-treated with Progesterone] promotes the reaction [Cuprizone results in increased expression of IGF1 mRNA] (PMID 19031445)
- the compound promotes the reaction [Progesterone results in increased expression of IGF1 mRNA] (PMID 8390853)
- Progesterone promotes the reaction [the compound results in increased expression of IGF1 mRNA] (PMID 8390853)
- [the compound co-treated with 2,2-bis(4-hydroxyphenyl)-1,1,1-trichloroethane] results in decreased expression of IGFBP5 mRNA (PMID 11509743)
- [the compound co-treated with Methoxychlor metabolite] results in decreased expression of IGFBP5 mRNA (PMID 11509743)
- [the compound co-treated with Progesterone co-treated with Corn Oil] results in increased expression of IHH mRNA (PMID 32186404)
- [the compound co-treated with Progesterone] results in increased expression of IHH mRNA (PMID 22958837, 25210133)
- [the compound co-treated with Progesterone] results in increased expression of IKBKG mRNA (PMID 18556351)
- [Polyphenols co-treated with the compound] results in increased expression of IKZF5 mRNA (PMID 30077407)
- the compound inhibits the reaction [[Galactose co-treated with Aluminum Chloride] results in decreased expression of IL10 protein] (PMID 35537655)
- [the compound co-treated with Progesterone] results in decreased expression of IL12A mRNA (PMID 19693291)
- the compound inhibits the reaction [Halothane results in increased expression of IL17A protein] (PMID 21501669)
- Fulvestrant inhibits the reaction [the compound inhibits the reaction [Halothane results in increased expression of IL17A protein]] (PMID 21501669)
- daidzein inhibits the reaction [the compound results in increased expression of IL1A mRNA] (PMID 11473722)
- Genistein inhibits the reaction [the compound results in increased expression of IL1A mRNA] (PMID 11473722)
- Toremifene inhibits the reaction [the compound results in increased expression of IL1A mRNA] (PMID 12079510)
- Toremifene inhibits the reaction [the compound results in increased expression of IL1A protein] (PMID 12079510)
- bisphenol A inhibits the reaction [the compound results in decreased expression of IL1B mRNA] (PMID 27312807)
- the compound inhibits the reaction [Dimethoate results in increased expression of IL1B mRNA] (PMID 23943137)
- the compound inhibits the reaction [[Galactose co-treated with Aluminum Chloride] results in increased expression of IL1B protein] (PMID 35537655)
- the compound inhibits the reaction [Halothane results in increased expression of IL1B mRNA] (PMID 21501669)
- the compound inhibits the reaction [IL1B protein results in increased expression of PLK3 mRNA] (PMID 12072388)
- Fulvestrant inhibits the reaction [the compound inhibits the reaction [Dimethoate results in increased expression of IL1B mRNA]] (PMID 23943137)
- Fulvestrant inhibits the reaction [the compound inhibits the reaction [Halothane results in increased expression of IL1B mRNA]] (PMID 21501669)
- methyllycaconitine inhibits the reaction [N-(1-azabicyclo(2.2.2)oct-3-yl)furo(2,3-c)pyridine-5-carboxamide inhibits the reaction [the compound affects the expression of IL1B mRNA]] (PMID 27766701)
- N-(1-azabicyclo(2.2.2)oct-3-yl)furo(2,3-c)pyridine-5-carboxamide inhibits the reaction [the compound affects the expression of IL1B mRNA] (PMID 27766701)
- [the compound co-treated with Progesterone] results in increased expression of IL1R2 mRNA (PMID 19693291)
- the compound promotes the reaction [Toluene 2,4-Diisocyanate results in increased expression of IL33 protein] (PMID 30017638)
- the compound promotes the reaction [Toluene 2,4-Diisocyanate results in increased expression of IL4 protein] (PMID 30017638)
- the compound inhibits the reaction [Diethylnitrosamine results in increased expression of IL6 protein] (PMID 17615358)
- the compound inhibits the reaction [Dimethoate results in increased expression of IL6 mRNA] (PMID 23943137)
- the compound inhibits the reaction [[Galactose co-treated with Aluminum Chloride] results in increased expression of IL6 protein] (PMID 35537655)
- the compound inhibits the reaction [Halothane results in increased expression of IL6 mRNA] (PMID 21501669)
- the compound inhibits the reaction [lipopolysaccharide, E. coli O26-B6 results in increased expression of IL6 mRNA] (PMID 19533603)
- the compound inhibits the reaction [lipopolysaccharide, E. coli O26-B6 results in increased expression of IL6 protein] (PMID 19533603)
- the compound inhibits the reaction [lipopolysaccharide, Escherichia coli O111 B4 results in increased secretion of IL6 protein] (PMID 31416231)
- the compound inhibits the reaction [Lipopolysaccharides results in increased secretion of IL6 protein] (PMID 24771768)
- Fulvestrant inhibits the reaction [the compound inhibits the reaction [Dimethoate results in increased expression of IL6 mRNA]] (PMID 23943137)
- Fulvestrant inhibits the reaction [the compound inhibits the reaction [Halothane results in increased expression of IL6 mRNA]] (PMID 21501669)
- Fulvestrant inhibits the reaction [the compound inhibits the reaction [Lipopolysaccharides results in increased secretion of IL6 protein]] (PMID 24771768)
- Tamoxifen inhibits the reaction [the compound inhibits the reaction [lipopolysaccharide, Escherichia coli O111 B4 results in increased secretion of IL6 protein]] (PMID 31416231)
- 1,4-bis(2-(3,5-dichloropyridyloxy))benzene inhibits the reaction [[Progesterone co-treated with the compound] results in increased expression of INS1 protein] (PMID 21768169)
- Arsenic Trioxide inhibits the reaction [the compound promotes the reaction [Glucose results in increased secretion of INS1 protein]] (PMID 25859628)
- the compound inhibits the reaction [[Arsenic Trioxide co-treated with Estrogens deficiency] inhibits the reaction [INS1 protein results in decreased abundance of Blood Glucose]] (PMID 25859628)
- the compound inhibits the reaction [Arsenic Trioxide promotes the reaction [Estrogens deficiency inhibits the reaction [Glucose results in increased secretion of INS1 protein]]] (PMID 25859628)
- the compound inhibits the reaction [[Estrogens deficiency co-treated with Arsenic Trioxide] results in increased expression of INS1 protein] (PMID 25859628)
- the compound inhibits the reaction [Estrogens deficiency inhibits the reaction [Glucose results in increased secretion of INS1 protein]] (PMID 25859628)
- the compound inhibits the reaction [Estrogens deficiency results in decreased expression of INS1 protein] (PMID 25859628)
- the compound inhibits the reaction [INS1 protein results in increased transport of Glucose] (PMID 18615583)
- the compound promotes the reaction [Glucose results in increased secretion of INS1 protein] (PMID 25859628)
- the compound results in increased expression of and results in increased secretion of INS1 protein (PMID 16393666)
- [Progesterone co-treated with the compound] results in increased expression of INS1 protein (PMID 21768169)
- the compound promotes the reaction [Glucose results in increased secretion of INS2 protein] (PMID 18446233)
- Fulvestrant inhibits the reaction [the compound results in increased expression of INS2 protein] (PMID 18446233)
- [Polyphenols co-treated with the compound] results in increased expression of IRF7 mRNA (PMID 30077407)
- [the compound co-treated with Progesterone] results in increased expression of IRX2 mRNA (PMID 18556351)
- the compound inhibits the reaction [Lipopolysaccharides results in increased expression of ITIH4 mRNA] (PMID 16977382)
- [the compound co-treated with Progesterone] results in increased expression of JDP2 mRNA (PMID 18556351)
- bu-zhong-yi-qi-tang inhibits the reaction [the compound results in increased expression of JUN mRNA] (PMID 17089059)
- Drugs, Chinese Herbal inhibits the reaction [the compound results in increased expression of JUN mRNA] (PMID 11285193, 11506814)
- Drugs, Chinese Herbal inhibits the reaction [the compound results in increased expression of JUN protein] (PMID 11285193)
- Genistein inhibits the reaction [the compound results in increased expression of JUN mRNA] (PMID 11473722)
- [the compound co-treated with 2,2-bis(4-hydroxyphenyl)-1,1,1-trichloroethane] results in decreased expression of JUND mRNA (PMID 11509743)
- [the compound co-treated with Methoxychlor metabolite] results in decreased expression of JUND mRNA (PMID 11509743)
- 2,3-bis(3'-hydroxybenzyl)butane-1,4-diol inhibits the reaction [the compound results in increased expression of KDR protein] (PMID 17289903)
- 2,3-bis(3'-hydroxybenzyl)butyrolactone inhibits the reaction [the compound results in increased expression of KDR protein] (PMID 17289903)
- [Polyphenols co-treated with the compound] results in decreased expression of KHK mRNA (PMID 30077407)
- 1,3-bis(4-hydroxyphenyl)-4-methyl-5-(4-(2-piperidinylethoxy)phenol)-1H-pyrazole inhibits the reaction [the compound results in increased expression of KISS1 mRNA] (PMID 29939337)
- bisphenol A promotes the reaction [the compound results in increased expression of KISS1 mRNA] (PMID 24532816)
- perfluorooctane sulfonic acid inhibits the reaction [the compound results in increased expression of KISS1 mRNA] (PMID 29939337)
- perfluorooctane sulfonic acid inhibits the reaction [the compound results in increased expression of KISS1 protein] (PMID 29939337)
- Fulvestrant inhibits the reaction [the compound results in increased expression of KRT4 mRNA] (PMID 37657410)
- [bisphenol A results in increased susceptibility to the compound] which results in decreased expression of KRT7 mRNA (PMID 27312807)
- [the compound co-treated with Progesterone] results in increased expression of LAP3 mRNA (PMID 19693291)
- the compound inhibits the reaction [Lipopolysaccharides results in increased expression of LCN2 mRNA] (PMID 16977382)
- Tetrachlorodibenzodioxin inhibits the reaction [the compound results in increased expression of LCN2 mRNA] (PMID 24052564)
- [the compound co-treated with Progesterone] results in increased expression of LIF mRNA (PMID 25210133)
- Fulvestrant promotes the reaction [the compound results in decreased expression of LIF mRNA] (PMID 30061528)
- [Progesterone co-treated with the compound] affects the expression of LIF (PMID 15639816)
- [Tetrachlorodibenzodioxin co-treated with the compound] results in decreased expression of LIF mRNA (PMID 18691609)
- [Polyphenols co-treated with the compound] results in decreased expression of LIPE mRNA (PMID 30077407)
- Fulvestrant inhibits the reaction [the compound results in increased expression of LPL mRNA] (PMID 17974624)
- Progesterone inhibits the reaction [the compound results in increased expression of LPL mRNA] (PMID 17974624)
- the compound inhibits the reaction [Lipopolysaccharides results in increased expression of LRP1 mRNA] (PMID 16977382)
- [Polyphenols co-treated with the compound] results in increased expression of LRRC40 mRNA (PMID 30077407)
- the compound inhibits the reaction [Manganese results in increased expression of LRRK2 mRNA] (PMID 38857675)
- the compound inhibits the reaction [Manganese results in increased expression of LRRK2 protein] (PMID 38857675)
- [Polyphenols co-treated with the compound] results in increased expression of LSM14A mRNA (PMID 30077407)
- [the compound co-treated with Progesterone] results in increased expression of LSR mRNA (PMID 18556351)
- Fulvestrant inhibits the reaction [the compound results in increased expression of LTF mRNA] (PMID 10433208, 17640991, 19654927)
- Tetrachlorodibenzodioxin inhibits the reaction [the compound results in increased expression of LTF mRNA] (PMID 11006360, 24052564)
- [Polyphenols co-treated with the compound] results in increased expression of LY6A mRNA (PMID 30077407)
- [Polyphenols co-treated with the compound] results in increased expression of LY6E mRNA (PMID 30077407)
- [Tetrachlorodibenzodioxin co-treated with the compound] results in decreased expression of MAFF mRNA (PMID 18691609)
- [Polyphenols co-treated with the compound] results in increased expression of MAGED2 mRNA (PMID 30077407)
- [Polyphenols co-treated with the compound] results in increased expression of MAP4K5 mRNA (PMID 30077407)
- 4-ethylphenol inhibits the reaction [the compound results in increased phosphorylation of MAPK1 protein] (PMID 20950447)
- 4-nonylphenol inhibits the reaction [the compound results in increased phosphorylation of MAPK1 protein] (PMID 20950447)
- 4-octylphenol inhibits the reaction [the compound results in increased phosphorylation of MAPK1 protein] (PMID 20950447)
- 4-propylphenol inhibits the reaction [the compound results in increased phosphorylation of MAPK1 protein] (PMID 20950447)
- bisphenol A inhibits the reaction [the compound results in increased phosphorylation of MAPK1 protein] (PMID 20950447)
- Endosulfan inhibits the reaction [the compound results in increased phosphorylation of MAPK1 protein] (PMID 21278053)
- the compound affects the reaction [PTK2B protein affects the phosphorylation of MAPK1 protein] (PMID 29428397)
- Fulvestrant inhibits the reaction [the compound results in increased phosphorylation of MAPK1 protein] (PMID 21278053, 25461906, 28849599)
- Hexachlorocyclohexane inhibits the reaction [the compound results in increased phosphorylation of MAPK1 protein] (PMID 21278053)
- PTK2B protein affects the reaction [the compound results in increased phosphorylation of MAPK1 protein] (PMID 29428397)
- U 0126 inhibits the reaction [the compound results in increased phosphorylation of MAPK1 protein] (PMID 17174166, 25461906)
- 4-ethylphenol inhibits the reaction [the compound results in increased phosphorylation of MAPK3 protein] (PMID 20950447)
- 4-nonylphenol inhibits the reaction [the compound results in increased phosphorylation of MAPK3 protein] (PMID 20950447)
- 4-octylphenol inhibits the reaction [the compound results in increased phosphorylation of MAPK3 protein] (PMID 20950447)
- 4-propylphenol inhibits the reaction [the compound results in increased phosphorylation of MAPK3 protein] (PMID 20950447)
- bisphenol A inhibits the reaction [the compound results in increased phosphorylation of MAPK3 protein] (PMID 20950447)
- Endosulfan inhibits the reaction [the compound results in increased phosphorylation of MAPK3 protein] (PMID 21278053)
- the compound affects the reaction [PTK2B protein affects the phosphorylation of MAPK3 protein] (PMID 29428397)
- Fulvestrant inhibits the reaction [the compound results in increased phosphorylation of MAPK3 protein] (PMID 21278053, 25461906, 28849599)
- Hexachlorocyclohexane inhibits the reaction [the compound results in increased phosphorylation of MAPK3 protein] (PMID 21278053)
- PTK2B protein affects the reaction [the compound results in increased phosphorylation of MAPK3 protein] (PMID 29428397)
- U 0126 inhibits the reaction [the compound results in increased phosphorylation of MAPK3 protein] (PMID 17174166, 25461906)
- [Progesterone co-treated with the compound] inhibits the reaction [Cuprizone results in decreased expression of MBP mRNA] (PMID 19031445)
- [Progesterone co-treated with the compound] affects the localization of MCM2 protein (PMID 16966611)
- [Progesterone co-treated with the compound] results in decreased expression of MCM2 protein (PMID 16966611)
- the compound promotes the reaction [Progesterone affects the localization of MCM3 protein] (PMID 16966611)
- [Progesterone co-treated with the compound] results in decreased expression of MCM3 protein (PMID 16966611)
- [Progesterone co-treated with the compound] results in decreased expression of MCM4 protein (PMID 16966611)
- the compound inhibits the reaction [Progesterone affects the localization of MCM6 protein] (PMID 16966611)
- the compound inhibits the reaction [Progesterone affects the localization of MCM7 protein] (PMID 16966611)
- [bisphenol A results in increased susceptibility to the compound] which results in decreased expression of MFAP2 mRNA (PMID 27312807)
- [Polyphenols co-treated with the compound] results in decreased expression of MFSD4A mRNA (PMID 30077407)
- [the compound co-treated with 2,2-bis(4-hydroxyphenyl)-1,1,1-trichloroethane] results in increased expression of MGST1 mRNA (PMID 11509743)
- [the compound co-treated with Methoxychlor metabolite] results in increased expression of MGST1 mRNA (PMID 11509743)
- Tetrachlorodibenzodioxin promotes the reaction [the compound results in increased expression of MIF mRNA] (PMID 11861973)
- Fulvestrant inhibits the reaction [the compound results in increased expression of MKI67 protein] (PMID 19654927)
- Lithium Chloride inhibits the reaction [Progesterone inhibits the reaction [the compound results in increased expression of MKI67 protein]] (PMID 15845746)
- Progesterone inhibits the reaction [the compound results in increased expression of MKI67 protein] (PMID 15845746)
- SOD2 protein affects the reaction [the compound deficiency results in increased expression of MKI67 protein] (PMID 21484412)
- bisphenol A inhibits the reaction [the compound results in decreased expression of MMP10 mRNA] (PMID 27312807)
- Progesterone inhibits the reaction [the compound results in increased expression of MMP13 mRNA] (PMID 19416213)
- bisphenol A inhibits the reaction [the compound results in decreased expression of MMP3 mRNA] (PMID 27312807)
- Progesterone inhibits the reaction [the compound results in increased expression of MMP3 mRNA] (PMID 19416213)
- Progesterone inhibits the reaction [the compound results in increased expression of MMP9 mRNA] (PMID 19416213)
- [Polyphenols co-treated with the compound] results in increased expression of MOAP1 mRNA (PMID 30077407)
- [the compound co-treated with Progesterone] results in increased expression of MOGAT1 mRNA (PMID 19693291)
- [Polyphenols co-treated with the compound] results in decreased expression of MPV17 mRNA (PMID 30077407)
- [Polyphenols co-treated with the compound] results in decreased expression of MRPL55 mRNA (PMID 30077407)
- [Polyphenols co-treated with the compound] results in decreased expression of MSANTD4 mRNA (PMID 30077407)
- [Polyphenols co-treated with the compound] results in decreased expression of MSX2 mRNA (PMID 30077407)
- Fulvestrant inhibits the reaction [the compound results in increased expression of MUC1 mRNA] (PMID 30061528)
- Dronabinol inhibits the reaction [the compound results in increased expression of MYC mRNA] (PMID 8390853)
- [the compound co-treated with Progesterone] results in increased expression of MYC mRNA (PMID 18556351)
- Progesterone promotes the reaction [the compound results in increased expression of MYC mRNA] (PMID 8390853)
- [Polyphenols co-treated with the compound] results in increased expression of MYG1 mRNA (PMID 30077407)
- the compound inhibits the reaction [Lipopolysaccharides results in increased expression of MYLK mRNA] (PMID 16977382)
- [the compound co-treated with Progesterone] promotes the reaction [Estriol results in increased expression of NAMPT mRNA] (PMID 20004694)
- the compound inhibits the reaction [Progesterone results in increased expression of NCF2 mRNA] (PMID 16195479)
- the compound promotes the reaction [NR1I3 protein binds to NCOA1 protein] (PMID 23015691)
- NCOA6 protein results in decreased susceptibility to the compound (PMID 23079602)
- the compound inhibits the reaction [Lipopolysaccharides results in increased expression of NFIX mRNA] (PMID 16977382)
- [Polyphenols co-treated with the compound] results in decreased expression of NFYA mRNA (PMID 30077407)
- 27-hydroxycholesterol inhibits the reaction [the compound results in increased expression of NOS2 mRNA] (PMID 17873880)
- the compound inhibits the reaction [Lipopolysaccharides results in increased expression of NOS2 protein] (PMID 11063824, 15256495)
- the compound inhibits the reaction [manganese chloride results in increased expression of NOS2 mRNA] (PMID 21512103)
- the compound inhibits the reaction [manganese chloride results in increased expression of NOS2 protein] (PMID 21512103)
- Fulvestrant inhibits the reaction [the compound inhibits the reaction [Lipopolysaccharides results in increased expression of NOS2 protein]] (PMID 15256495)
- Tamoxifen inhibits the reaction [the compound inhibits the reaction [Lipopolysaccharides results in increased expression of NOS2 protein]] (PMID 15256495)
- Tamoxifen inhibits the reaction [the compound results in increased expression of NOS2 mRNA] (PMID 17873880)
- 27-hydroxycholesterol inhibits the reaction [the compound results in increased expression of NOS3 mRNA] (PMID 17873880)
- [NR5A2 results in increased expression of NOS3 mRNA] which results in decreased abundance of the compound (PMID 18628394)
- Tamoxifen inhibits the reaction [the compound results in increased expression of NOS3 mRNA] (PMID 17873880)
- [the compound co-treated with Progesterone] results in decreased expression of NOTCH1 mRNA (PMID 19693291)
- the compound inhibits the reaction [[Galactose co-treated with Aluminum Chloride] results in increased expression of NOTCH1 protein] (PMID 35537655)
- Dactinomycin inhibits the reaction [the compound results in increased expression of NPPC mRNA] (PMID 9435603)
- Fulvestrant inhibits the reaction [the compound results in increased expression of NPPC mRNA] (PMID 9435603)
- Progesterone inhibits the reaction [the compound results in increased expression of NPPC protein] (PMID 9435603)
- the compound binds to and results in increased activity of NR1I3 protein (PMID 23015691)
- the compound inhibits the reaction [KN 62 results in decreased activity of NR1I3 protein] (PMID 11075820)
- the compound inhibits the reaction [Progesterone results in decreased activity of NR1I3 protein] (PMID 11075820)
- [NR5A1 protein co-treated with 8-Bromo Cyclic Adenosine Monophosphate] results in increased abundance of the compound (PMID 21610156)
- NR5A2 protein results in decreased abundance of the compound (PMID 18628394)
- [Polyphenols co-treated with the compound] results in decreased expression of NTAN1 mRNA (PMID 30077407)
- [Polyphenols co-treated with the compound] results in increased expression of OASL1 mRNA (PMID 30077407)
- [the compound co-treated with Progesterone] results in increased expression of OXT mRNA (PMID 12834440)
- [Polyphenols co-treated with the compound] results in increased expression of OXTR mRNA (PMID 30077407)
- bazedoxifene inhibits the reaction [the compound results in increased expression of P2RY14 mRNA] (PMID 18367319)
- Lasofoxifene inhibits the reaction [the compound results in increased expression of P2RY14 mRNA] (PMID 18367319)
- Progesterone inhibits the reaction [the compound results in increased expression of P2RY14 mRNA] (PMID 18367319)
- Raloxifene Hydrochloride inhibits the reaction [the compound results in increased expression of P2RY14 mRNA] (PMID 18367319)
- [Polyphenols co-treated with the compound] results in increased expression of P4HA3 mRNA (PMID 30077407)
- 1,4-bis(2-(3,5-dichloropyridyloxy))benzene inhibits the reaction [[Progesterone co-treated with the compound] results in increased expression of PCK1 mRNA] (PMID 21768169)
- [Progesterone co-treated with the compound] results in increased expression of PCK1 mRNA (PMID 21768169)
- the compound inhibits the reaction [perfluorooctanoic acid results in decreased expression of PCNA protein] (PMID 22414604)
- the compound promotes the reaction [Progesterone inhibits the reaction [perfluorooctanoic acid results in decreased expression of PCNA protein]] (PMID 22414604)
- Lithium Chloride inhibits the reaction [Progesterone inhibits the reaction [the compound results in increased expression of PCNA protein]] (PMID 15845746)
- Progesterone inhibits the reaction [the compound results in increased expression of PCNA protein] (PMID 15845746)
- Progesterone promotes the reaction [the compound inhibits the reaction [perfluorooctanoic acid results in decreased expression of PCNA protein]] (PMID 22414604)
- [the compound co-treated with Progesterone co-treated with Cuprizone] results in increased expression of PDGFRA mRNA (PMID 19031445)
- [Letrozole results in decreased abundance of the compound] which results in decreased expression of PECAM1 protein (PMID 19620711)
- [the compound co-treated with Progesterone] results in decreased expression of PENK mRNA (PMID 19693291)
- [Polyphenols co-treated with the compound] results in decreased expression of PER1 mRNA (PMID 30077407)
- [Progesterone co-treated with the compound] results in increased expression of PER2 mRNA (PMID 20096720)
- Raloxifene Hydrochloride inhibits the reaction [the compound results in decreased expression of PER2 mRNA] (PMID 18728223)
- afimoxifene inhibits the reaction [the compound results in increased expression of PGR mRNA] (PMID 26879975)
- Coumestrol inhibits the reaction [the compound results in increased expression of PGR protein] (PMID 11368421)
- desmethylarzoxifene inhibits the reaction [the compound results in increased expression of PGR mRNA] (PMID 26879975)

Compound: Estradiol (MeSH D004958)
